ulixacaltamide
Type: synthetic organic

Targets:
- Cav3.1 [CACNA1G] (channel blocker, pore blocker; pIC50 7.3; human; voltage-dependent; PMID 22344687)
- Cav3.2 [CACNA1H] (channel blocker, pore blocker; pIC50 6.8; human; voltage-dependent; PMID 22344687)
- Cav3.3 [CACNA1I] (channel blocker, pore blocker; pIC50 7.0; human; voltage-dependent; PMID 22344687)